iIS312_Trypomastigote: Glycolysis/Gluconeogenesis
Organism: Trypanosoma cruzi Dm28c
29 reactions and 30 genes.

1. Fumarase (FUM), EC 4.2.1.2
   Fumarate + H2O <=> L-Malate  (cytosol)
   Genes: TCDM_00874
   Rhea 12463, 12461; KEGG R01082; MetaNetX MNXR99705

2. Fumaratereductase,nad,glycosome (FRDgr)
   Fumarate + H+ + NADH <=> NAD+ + Succinate  (peroxisome/glyoxysome)
   Genes: TCDM_07892

3. Phosphoglycerate mutase (PGM), EC 5.4.2.1, 5.4.2.11, 5.4.2.12
   D-Glycerate 2-phosphate <=> 3-Phospho-D-glycerate  (cytosol)
   Genes: TCDM_02244 or TCDM_09487 or TCDM_05955
   Rhea 15902, 15903; KEGG R01518; MetaNetX MNXR102547

4. Phosphoglycerate kinase (PGK), EC 2.7.2.3
   3-Phospho-D-glycerate + ATP C10H12N5O13P3 <=> 3-Phospho-D-glyceroyl phosphate + ADP C10H12N5O10P2  (cytosol)
   Genes: TCDM_02085 or TCDM_04469
   Rhea 14801, 14804; KEGG R01512; MetaNetX MNXR102538

5. Glycerol-3-phosphate dehydrogenase (FAD), mitochondrial (G3PD2m), EC 1.1.99.5
   FAD [mitochondria] + Glycerol 3-phosphate [cytosol] => Dihydroxyacetone phosphate [cytosol] + FADH2 [mitochondria]
   Genes: TCDM_01026
   MetaNetX MNXR99878

6. Glucose-6-phosphateisomerase,glycosome (PGI3)
   Alpha-D-glucose 6 phosphate <=> Beta D glucose 6 phosphate C6H11O9P  (peroxisome/glyoxysome)
   Genes: TCDM_05039

7. Glucose-6-phosphateisomerase,glycosome (G6PI4)
   Beta D glucose 6 phosphate C6H11O9P <=> D-Fructose 6-phosphate  (peroxisome/glyoxysome)
   Genes: TCDM_05039

8. Phosphofructokinase,glycosome (PFKg)
   ATP C10H12N5O13P3 + D-Fructose 6-phosphate => ADP C10H12N5O10P2 + D-Fructose 1,6-bisphosphate + H+  (peroxisome/glyoxysome)
   Genes: TCDM_00278

9. Fructosebisphosphatase,glycosomal (FBPg)
   D-Fructose 1,6-bisphosphate + H2O => D-Fructose 6-phosphate + Phosphate  (peroxisome/glyoxysome)
   Genes: TCDM_05648 Closed in the default model.

10. Glucose-6-phosphateisomerase,glycosome (PGI1)
   Alpha-D-glucose 6 phosphate <=> D-Fructose 6-phosphate  (peroxisome/glyoxysome)
   Genes: TCDM_05039

11. Fructose-bisphosphatealdolase,glycosome (FBAg)
   D-Fructose 1,6-bisphosphate <=> Dihydroxyacetone phosphate + Glyceraldehyde 3-phosphate  (peroxisome/glyoxysome)
   Genes: TCDM_01107

12. Triose-phosphateisomerase,glycosome (TPIg)
   Dihydroxyacetone phosphate <=> Glyceraldehyde 3-phosphate  (peroxisome/glyoxysome)
   Genes: TCDM_00802

13. Glyceraldehyde-3-phosphatedehydrogenase,glycosome (GAPDg)
   Glyceraldehyde 3-phosphate + NAD+ + Phosphate <=> 3-Phospho-D-glyceroyl phosphate + H+ + NADH  (peroxisome/glyoxysome)
   Genes: TCDM_02134 or TCDM_07514 or TCDM_12034 or TCDM_13011

14. Phosphoglyceratekinase (PGKg)
   3-Phospho-D-glyceroyl phosphate + ADP C10H12N5O10P2 <=> 3-Phospho-D-glycerate + ATP C10H12N5O13P3  (peroxisome/glyoxysome)
   Genes: TCDM_14526

15. Aldose1epimerase-likeprotein (A1Eg)
   A DASH D DASH glucose c => B DASH D DASH glucose c  (peroxisome/glyoxysome)
   Genes: TCDM_08335 Closed in the default model.

16. Glucokinase (GLUKg)
   ATP C10H12N5O13P3 + B DASH D DASH glucose c => ADP C10H12N5O10P2 + Beta D glucose 6 phosphate C6H11O9P + H+  (peroxisome/glyoxysome)
   Genes: TCDM_06590

17. Pyruvate,phosphatedikinase.,glycosome (PPDKgr)
   ATP C10H12N5O13P3 + Phosphate + Pyruvate <=> AMP C10H12N5O7P + H+ + Phosphoenolpyruvate + Diphosphate  (peroxisome/glyoxysome)
   Genes: TCDM_00696

18. Phosphoenolpyruvatecarboxykinase,atp (PPCKg)
   ATP C10H12N5O13P3 + Oxaloacetate <=> ADP C10H12N5O10P2 + CO2 + Phosphoenolpyruvate  (peroxisome/glyoxysome)
   Genes: TCDM_05454

19. Hexokinase(D-glucose:ATP) (HEX)
   A DASH D DASH glucose c + ATP C10H12N5O13P3 => ADP C10H12N5O10P2 + Alpha-D-glucose 6 phosphate + H+  (cytosol)
   Genes: TCDM_04644

20. Glucose-6-phosphate isomerase (G6PI_1), EC 5.3.1.9, 5.1.3.15
   Alpha-D-glucose 6 phosphate <=> Beta D glucose 6 phosphate C6H11O9P  (cytosol)
   Genes: TCDM_05039
   Rhea 16250, 16252; KEGG R02739; MetaNetX MNXR99911

21. Glucose 6 phosphate isomerase (G6PI3), EC 5.3.1.9
   Beta D glucose 6 phosphate C6H11O9P <=> D-Fructose 6-phosphate  (cytosol)
   Genes: TCDM_05039
   KEGG R03321; MetaNetX MNXR99910

22. Glucose-6-phosphateisomerase,glycosome (PGI1c)
   Alpha-D-glucose 6 phosphate <=> D-Fructose 6-phosphate  (cytosol)
   Genes: TCDM_05039

23. Fructose-bisphosphatase (FBP), EC 3.1.3.11
   D-Fructose 1,6-bisphosphate + H2O => D-Fructose 6-phosphate + Phosphate  (cytosol)
   Genes: TCDM_05648
   Rhea 11067, 11065; MetaNetX MNXR99465 Closed in the default model.

24. Fumarase,glycosome (FUMg)
   Fumarate + H2O <=> L-Malate  (peroxisome/glyoxysome)
   Genes: TCDM_00874

25. Malate dehydrogenase  peroxisomal (MDHp), EC 1.1.1.37, 1.1.1.299
   L-Malate + NAD+ <=> H+ + NADH + Oxaloacetate  (peroxisome/glyoxysome)
   Genes: TCDM_04026 or TCDM_10378
   Rhea 21432, 21433; KEGG R00342; MetaNetX MNXR101439

26. Glycerolkinase(reversible),glycosome (GLYKg)
   ATP C10H12N5O13P3 + Glycerol => ADP C10H12N5O10P2 + Glycerol 3-phosphate + H+  (peroxisome/glyoxysome)
   Genes: TCDM_00189 Closed in the default model.

27. Sn-Glycerol-3-phosphate:NAD+ 2-oxidoreductase Glycerophospholipid metabolism EC:1.1.1.8 (r0202), EC 1.1.1.94
   Glycerol 3-phosphate + NAD+ => Dihydroxyacetone phosphate + H+ + NADH  (peroxisome/glyoxysome)
   Genes: TCDM_07435
   Rhea 11092, 11093; KEGG R00842; MetaNetX MNXR99876 Closed in the default model.

28. Enolase (ENO), EC 4.2.1.11
   D-Glycerate 2-phosphate <=> H2O + Phosphoenolpyruvate  (cytosol)
   Genes: TCDM_02738 or TCDM_04067
   Rhea 10166, 10165; KEGG R00658; MetaNetX MNXR97932

29. Pyruvate kinase (PYK), EC 2.7.1.40
   ADP C10H12N5O10P2 + H+ + Phosphoenolpyruvate => ATP C10H12N5O13P3 + Pyruvate  (cytosol)
   Genes: TCDM_00417
   Rhea 18160, 18159; KEGG R00200; MetaNetX MNXR103371